Pathway figure: Identification of differentially regulated genes within the cellular assembly and organization, cellular function and maintenance and cell death and survival network
Paper: Signalling mechanisms underlying doxorubicin and Nox2 NADPH oxidase‐induced cardiomyopathy: involvement of mitofusin‐2. Declan McLaughlin, et al. Br J Pharmacol. 2017 Nov;174(21):3677-3695. PMC5647180, Figure 4
Automatic matches of the figure's words to Homo sapiens gene names (unchecked): AGRN, RABL6, AHSA1, PDPK1, SYNM, TUBB4B, SRPX, NDUFAF4, PHLDA1, MEF2C

Caption: Identification of differentially regulated genes within the cellular assembly and organization, cellular function and maintenance and cell death and survival network. (A) Gene interactions for Network ID 3 in Figure were generated by Ingenuity Pathway Analysis software. Red‐coloured genes are significantly up‐regulated and green‐coloured genes are down‐regulated; the more intense the colour, the higher the level of differential gene expression; uncoloured molecules are not differentially expressed but involved in the network. Solid lines indicate a direct interaction and dashed lines an indirect interaction. The overlay highlights genes specifically involved in cell death and survival mechanisms: ACTB, β‐actin; AGRN aagrin; AHSA1, activator of HSP90 ATPase activity 1; DAG1, dystroglycan 1; DKK3, dickkopf WNT signalling pathway inhibitor 3; HSPB1, heat shock protein binding protein 1; INPPL1, inositol polyphosphate phosphatase like 1; MDK, midkine transcript variant 3; MFN2; NDRG2, N‐myc downstream regulated gene 2; PDPK1; PLD1, phospholipase D1; PP2A, protein phosphatase 2; RABL6, RAB member RAS oncogene family like 6; SYNM, synemin. (B) Cellular location of differentially regulated genes, which interact with DOX (extracellular) and Nox2 (CYBB; at the cytosolic‐plasma membrane junction). Solid lines indicate a direct interaction and dashed lines an indirect interaction. Seven genes specifically involved in cardiomyocyte cell death are highlighted in blue: HSBP1; HSPD1; MDK; MFN2; MMP2; PDPK1; PPARGC1A.
